1-Nitronaphthalene (cpd09767) in ModelSEED biochemistry

formula C10H7NO2, charge 0, mass 173.0; SMILES O=[N+]([O-])c1cccc2ccccc12; InChIKey RJKGJBPXVHTNJL-UHFFFAOYSA-N

KEGG C14040

Consumed in:
- NADPH + O2 + H+ + 1-Nitronaphthalene => H2O + NADP + 1-Nitronaphthalene-7,8-oxide (rxn04828, EC 1.14.14.1)
- NADPH + O2 + H+ + 1-Nitronaphthalene => H2O + NADP + 1-Nitronaphthalene-5,6-oxide (rxn04829, EC 1.14.14.1)
- 1-Nitronaphthalene <=> 1-Nitrosonaphthalene (rxn04835)